LMO7: innate immunity interactions
Curated in InnateDB. Organism: Homo sapiens.

- RNF2 (RING1B) physically associates with LMO7 (physical association). anti bait coimmunoprecipitation, epithelial cell, prostate gland, PMID 24457600